Organism: Mus musculus
Source: CORUM 5.0

Subunits:
1. Smc1b
2. Ss18l1
3. Sycp1

Complex: Cohesin complex, incomplete (Smc1b, Sycp1, Ss18I1)